Compound: Trientine
KEGG compound C07166
Also called: Triethylenetetramine

Properties
* Formula: C6H18N4
* Exact mass: 146.1531
* Mol weight: 146.23

Cross-references
* CAS: 112-24-3
* PubChem: 9375
* PDB-CCD: 104[PDBj]
* NIKKAJI: J5.120I
